# Neoquassin
KEGG compound C08771

Properties
  Formula: C22H30O6
  Exact mass: 390.2042
  Mol weight: 390.47

Classification
  Lipids > PR  Prenol lipids > PR01 Isoprenoids > PR0106 C30 isoprenoids (triterpenes) > PR010611 Nortriterpenoids
  Phytochemical compounds > Terpenoids > Triterpenoids (C30) > Dammarenes

Cross-references
  CAS: 76-77-7
  PubChem: 10964
  LIPIDMAPS: LMPR0106110001
  KNApSAcK: C00003720
  NIKKAJI: J4.184J
